MNXR168141: reaction in the MetaNetX namespace

Reaction: 3-oxopentanoyl-[ACP] + CO2 + CoA = propanoyl-CoA + carboxyacetyl-[acyl-carrier protein]
Not balanced or not checked.
Compounds:
- 3-oxopentanoyl-[ACP] (MNXM1091340; rheaG:9939)
- CO2 (MNXM13; chebi:16526), CO2, charge 0, SMILES O=C=O
- CoA (MNXM727276; chebi:57287), C21H32N7O16P3S, charge -4, SMILES CC(C)(COP(=O)([O-])OP(=O)([O-])OC[C@H]1O[C@@H](N2C=NC3=C2N=CN=C3N)[C@H](O)[C@@H]1OP(=O)([O-])[O-])[C@@H](O)C(=O)NCCC(=O)NCCS
- propanoyl-CoA (MNXM1364266; chebi:57392), C24H36N7O17P3S, charge -4, SMILES CCC(=O)SCCNC(=O)CCNC(=O)[C@H](O)C(C)(C)COP(=O)([O-])OP(=O)([O-])OC[C@H]1O[C@@H](N2C=NC3=C2N=CN=C3N)[C@H](O)[C@@H]1OP(=O)([O-])[O-]
- carboxyacetyl-[acyl-carrier protein] (MNXM731937; chebi:17330), C3H3O3S*, charge 0, SMILES [*]SC(=O)CC(=O)O

The same reaction in each source database:
- Rhea 42244: propanoyl-CoA + malonyl-[ACP] + H(+) = 3-oxopentanoyl-[ACP] + CO2 + CoA
